Nimodipine
Gallus gallus, Comparative Toxicogenomics Database, MeSH D009553

Interactions in context:
- [Nimodipine co-treated with Calcium Gluconate] inhibits the reaction [methamidophos results in increased activity of CAPN1 protein] (PMID 22974967)
- [Nimodipine co-treated with Calcium Gluconate] inhibits the reaction [tri-o-cresyl phosphate results in increased activity of CAPN1 protein] (PMID 22974967)
